Schematic summary of the oncogenic roles and signaling networks of LEMD1 in different types of tumors
Advances in the molecular mechanisms and clinical applications of LEMD1 in tumor development and progression (Review). Xiao-Bo Wang, et al. Mol Clin Oncol. 2026 Jun;24(6). PMC13093238, F4

Schematic summary of the oncogenic roles and signaling networks of LEMD1 in different types of tumors. An integrated overview of the upstream regulators, downstream signaling pathways and functional consequences associated with LEMD1 overexpression across multiple types of cancer. In the nucleus/nuclear membrane, SOX4 and LEMD1-AS1/LINC00958 are upstream regulators of LEMD1, which contribute to transcriptional activation and disruption of microRNA-mediated inhibition, respectively. LEMD1 overexpression activates multiple downstream signaling pathways, including PI3K/p-Akt, ERK1/2, β-catenin, RhoA/ROCK and p53/mTORC1-related pathways, and is associated with altered expression of E-cadherin, N-cadherin and vimentin. These downstream events are associated with increased proliferation, survival/anti-apoptosis, the EMT and invasion/metastasis, chemoresistance, and CSC traits (such as an enhanced sphere formation ability, elevated expression of stemness markers and an increased tumor-initiating potential). The tumor-type-specific pathway associations reported in GC, CRC and NSCLC, as well as in TNBC, PTC and PC are summarized. Arrowheads indicate activation, T-shaped lines indicate inhibition, and dashed lines indicate protein-protein interaction. The present figure was produced using Adobe Illustrator 2024 (version 28; Adobe Systems, Inc.). BAF, barrier-to-autointegration factor; CSC, cancer stem cell; CRC, colorectal cancer; EMT, epithelial-mesenchymal transition; GC, gastric cancer; LEMD1, LAP2-emerin-MAN1 domain-containing protein 1; LEMD1-AS1, LEMD1 antisense RNA 1; LINC00958, long intergenic non-protein coding RNA 958; mTORC1, mechanistic target of rapamycin complex 1; NSCLC, non-small cell lung cancer; p-Akt, phosphorylated Akt; PC, pancreatic cancer; PTC, papillary thyroid cancer; ROCK, Rho-associated coiled-coil containing protein kinase; RhoA, Ras homolog family member A; SOX4, SRY-box transcription factor 4; TNBC, triple-negative breast cancer

Automatic matches of the figure's words to Homo sapiens gene names (unchecked): LEMD1-AS1, LINC00958, SOX4, LEMD1, CDH1, CDH2, RHOA, ROCK1, GC, CTNNB1
